Pathway figure: Secretory pathway components studied in zebrafish and implicated in human diseases
Paper: In vivo cell biology in zebrafish – providing insights into vertebrate development and disease. Ana M. Vacaru, et al. J Cell Sci. 2014 Feb 1;127(3):485-495. PMC4007761, F2
Automatic matches of the figure's words to Homo sapiens gene names (unchecked): TRAPPC11, SEC13, SEC31A, TRAPPC2, SEC24D, TRAPPC9, SEC24B, SAR1B, SEC24C

Caption: Secretory pathway components studied in zebrafish and implicated in human diseases. Secretory pathway proteins implicated in human disease are shown in black with corresponding zebrafish tools to study these in red. NTD, neural tube defects; CLSD, cranio-lenticular-sutural dysplasia; CDAII: congenital dyserythropoietic anemia II; CMRD, chylomicron retention disease; LGMD, limb girdle muscular dystrophy; SEDL, X-linked spondyloepiphyseal dysplasia tarda; ID, intellectual disability.
